Organism: Homo sapiens
Source: DIANA-TarBase

Experimentally supported targets (60):
ACKR3, ADAM10, ADCY7, ARHGAP1, ATXN1, BTBD3, CD53, CDC42SE1, CDK17, CEP57, CHAC2, CLCN3, COX14, CPNE1, CREBRF, CRKL, DYNC1H1, ERCC5, ETV3, FLAD1, FZD6, GUCD1, HIPK1, HIPK3, KANSL1,
KCNN4, KDELR1, LNPEP, LYST, MAPK6, MED30, NARS1, NUDT15, PAG1, PARP14, PHF12, PIAS1, PIGB, PTPRA, RAB2A, RAB39B, RFX5, SEPTIN11, SHOC2, SIK2, SPRING1, SYPL1, TAB2, TANK, TBL1XR1,
TEX9, TGFBRAP1, TRAM1, UBE2R2, ZBTB20, ZFP36L1, ZFP36L2, ZFYVE21, ZNF451, ZNF460

microRNA: hsa-miR-3174
